A compound

Properties:
Formula: C20H30O2
Exact mass: 302.2246
Mol weight: 302.45

This compound is 17beta-Hydroxy-4-methylandrost-4-en-3-one.
KEGG compound C15412
Also called: 4-Methyltestosterone

Cross-references:
PubChem: 17396409
NIKKAJI: J2.242.378I
